naoxintong
Homo sapiens, Comparative Toxicogenomics Database, MeSH C571443

Interactions in context:
- naoxintong inhibits the reaction [Angiotensin II results in increased expression of BAX mRNA] (PMID 38230784)
- naoxintong inhibits the reaction [Angiotensin II results in increased expression of CCL2 mRNA] (PMID 38230784)
- naoxintong inhibits the reaction [Angiotensin II results in increased expression of FIS1 protein] (PMID 38230784)
- naoxintong inhibits the reaction [Angiotensin II results in increased expression of IL1B mRNA] (PMID 38230784)
- naoxintong inhibits the reaction [Angiotensin II results in increased expression of IL6 protein] (PMID 38230784)
- naoxintong inhibits the reaction [Angiotensin II results in decreased expression of MCL1 protein] (PMID 38230784)
- naoxintong inhibits the reaction [Angiotensin II results in increased expression of NOX4 mRNA] (PMID 38230784)
- naoxintong inhibits the reaction [Angiotensin II results in increased expression of TNF mRNA] (PMID 38230784)
